Pathway figure: Exploration of the Mechanism of Action of Dendrobium officinale in the Treatment of Liver Cancer Based on Network Pharmacology, Molecular Docking and in vitro Validation
Paper: Exploration of the Mechanism of Action of Dendrobium officinale in the Treatment of Liver Cancer Based on Network Pharmacology, Molecular Docking and in vitro Validation. Shuimeng Zhan, et al. J Hepatocell Carcinoma. 2025;12(NA). PMC12402425, F4
Possible Homo sapiens genes, matched automatically to the figure's text: VDR, EGFR, MMP9, PLA2G2A, JAK2, CHRNA5, FGFR1, IGF1R, ARG1, NTRK1, NQO2, IL2, ALDH2, FLT1, PARP1, AURKA, RXRA, PDGFRA, AR, SRC, PYGL, MMP1, PIK3CA, IGFBP3, CCND1, DNMT1, TERT, KDR, CYP1A2, STAT1, SERPINE1, AKT1, PIK3R1, FASN, KIT, CDK2, PTGS2, BRAF, CYP1A1, MAPK1, MMP2, PPARG, ABCB1, MPO, HIF1A, CHRNA3, EP300, F2, PPARA

Caption: The network diagram of “TCM - Component - Target - Disease Pathway”
